Selenocysteinyl-tRNA(Sec) biosynthesis in Yersinia pestis bv. Antiqua (strain Angola)

Class: Aminoacyl-tRNA biosynthesis

Sub-pathway: L-seryl-tRNA(Sec) from L-serine and tRNA(Sec)
Step 1 of 1: Serine--tRNA ligase, gene serS (YpAngola_A1616), UniProt A9R5V2, EC 6.1.1.11
  tRNA(Ser) + L-serine + ATP = L-seryl-tRNA(Ser) + AMP + diphosphate + H(+) [RHEA:12292]
  tRNA(Sec) + L-serine + ATP = L-seryl-tRNA(Sec) + AMP + diphosphate + H(+) [RHEA:42580]
  Location: Cytoplasm
  Evidence for the pathway: by sequence model

Sub-pathway: selenocysteinyl-tRNA(Sec) from L-seryl-tRNA(Sec) (bacterial route)
Step 1 of 1: L-seryl-tRNA(Sec) selenium transferase, gene selA (YpAngola_A3766), UniProt A9R4E4, EC 2.9.1.1
  L-seryl-tRNA(Sec) + selenophosphate + H(+) = L-selenocysteinyl-tRNA(Sec) + phosphate [RHEA:22728]
  Cofactors: pyridoxal 5'-phosphate
  Location: Cytoplasm
  Evidence for the pathway: by sequence model
